Receptor: Rph3a
Organism: Mus musculus
Protein name: Rabphilin-3A

Ligands in cell-cell communication lists:
1. Nrxn1 (Neurexin-1): listed by Baccin 2020, OmniPath ligrecextra; most lists have ligand and receptor the other way round; membrane ligand; curators' verdict: not expressed; PMID 8901523